CPD-21398 (cpd36764) in ModelSEED biochemistry

formula C4H5NO6PR2, charge -1; SMILES *[NH2+][C@@H](CC(=O)OP(=O)([O-])[O-])C(*)=O

Synonyms: a [protein]-phospho-L-aspartate

MetaCyc CPD-21398

Formed in:
- 2 H+ + Protein-L-Aspartates + Protein-phospho-L-histidines <=> Protein-Histidines + CPD-21398 (rxn45499, EC 2.7.2.-)
Consumed in:
- H2O + CPD-21398 <=> Phosphate + H+ + Protein-L-Aspartates (rxn40829, EC 3.6.1.-)